Pathway figure: Drosophila as a model for epithelial tube formation
Paper: Drosophila as a model for epithelial tube formation. Rika Maruyama, et al. Dev Dyn. ;241(1):119-135. PMC3922621, F4
Automatic matches of the figure's words to Drosophila melanogaster gene names (unchecked): salm, ewg, vvl, trh, Trhn, kni, btl, rho

Caption: (Top pathway) JAK/STAT signaling specifies trachea by activating expression of early tracheal genes, including two transcription factors, Trh and Vvl. Trachea formation is limited to PS4 – 13 by early expression of Salm in more anterior and posterior parasegments. As with the SG, Dpp- and EGF-signaling provide dorsal and ventral limits on trachea specification. Wg functions within each segment to limit trachea formation to a subset of cells within each segment of the embryo. Trh maintains Upd expression in the trachea, where Upd is proposed function non-autonomously in the recruitment of additional cells within each segment to a tracheal fate. (Bottom pathway) Trh and Vvl continue to be expressed in the trachea to maintain and implement the decision to form trachea. Trh is required to not only maintain its own expression but is required for the expression of all tracheal genes. Vvl regulates only an estimated 25 – 30% of tracheal genes, including Rho and Btl, which function in tracheal invagination and migration. Among the early Trh targets is Kni, a transcription factor required to limit the domain of Salm, which in the trachea plays key roles in the types of tubes that form in the different tracheal branches.
